Reaction: 1,4-beta-D-Glucan(n+2) + H2O <=> 1,4-beta-D-Glucan(n) + Cellobiose
KEGG reaction R06200

Equation
1,4-beta-D-Glucan(n+2) + H2O <=> 1,4-beta-D-Glucan(n) + Cellobiose

Compounds
- H2O (C00001, H2O)

Enzymes
- cellulase (EC 3.2.1.4)
- cellulose 1,4-beta-cellobiosidase (non-reducing end) (EC 3.2.1.91)

Orthologs
- endoglucanase (K01179): Arabidopsis CEL2, CEL5, GH9B6, GH9C1, GH9C2, KOR2, GH9B1, CEL3, GH9B9, GH9B10, GH9B11, GH9B12, GH9A4, GH9B13, GH9C3, GH9A3, GH9B16, GH9B17, GH9B18, GH9A1
- cellulose 1,4-beta-cellobiosidase (CBH1, K01225)

Comment
- Same as: R02886
